tmem14ca (ZFIN:ZDB-GENE-060825-156)
GO-CAM causal activity model. Organism: Danio rerio.

Annotated activities:
- tmem14ca has no recorded molecular function [no data found: GO_REF:0000015]
- tmem14ca acts causally upstream of or within heme biosynthetic process [mutant phenotype: PMID 19656490]